# nectin cell adhesion molecule 4
Class: protein
Family: Immunoglobulin C2-set domain-containing proteins
Genes: human NECTIN4

Ligands:
- Approved drug: enfortumab vedotin (antibody, binding, selective; human; PMID 31526130)
- BT7480 (binding; pKd 8.3; human; PMID 35819182)